Regulation of growth rate enabled by lin28b Drer
Organism: Danio rerio
Type: Gene Ontology causal activity model

Activities:
1. activity of lin28b [PMID 31792362]
   is causally upstream of or within regulation of growth rate [PMID 31792362]
Other statements:
- lin28b
- molecular_function
- regulation of growth rate

Gene products: lin28b